Caption: Schematic, summarizing the cellular events described in this article. Crush injury causes damage in the CNS, and triggers a proliferative and immune response in glial cells. The glial immune response includes activation of the JNK pathway via Grnd and Drpr. Mmp-1 activation, most probably downstream of JNK, also occurs upon crush injury. Vesicular transport in neurons is also required to modulate JNK activation upon injury. Hemocytes, containing Drpr and Relish and with activated JNK, are recruited to the injury site. Diagram created with BioRender.com.
Paper: A novel injury paradigm in the central nervous system of adult Drosophila: molecular, cellular and functional aspects. María Losada-Pérez, et al. Dis Model Mech. 2021 May 1;14(5):dmm044669. PMC8214735, F8
Pathway figure: Novel injury paradigm in the central nervous system of adult Drosophila: molecular, cellular and functional aspects
